PAG1 (phosphoprotein associated with glycosphingolipid microdomains 1)
Signalling relations curated in SPIKE. Organism: Homo sapiens.

- Interacts with: DDX5 [PMID 12496368]; FYN (IP) [PMID 16713569]; MTDH (IP) [PMID 18316612]; KAT2B [PMID 8684459]; RELA [PMID 16291753]; NCOA6 [PMID 10866662]; RPA2 (IP) [PMID 17525332]; DAXX [PMID 11799127]; IFNAR2 (IP) [PMID 17923090]; NHERF1 (Y2H) [PMID 11684085]; OPTN (Y2H) [PMID 11940655]; HTT [PMID 10823891]